Reaction: NADH [side 1] + acetyl-CoA [side 2] + malonyl-CoA [side 1] + NADPH [side 1] = Long-chain acyl-CoA [side 2] + CO2 [side 1] + NADP(+) [side 1] + CoA [side 2] + NAD(+) [side 1]
Not balanced or not checked. Transport between compartments.
Compounds:
- NADH (MNXM10; chebi:57945), C21H27N7O14P2, charge -2, SMILES NC(=O)C1=CN([C@@H]2O[C@H](COP(=O)([O-])OP(=O)([O-])OC[C@H]3O[C@@H](N4C=NC5=C4N=CN=C5N)[C@H](O)[C@@H]3O)[C@@H](O)[C@H]2O)C=CC1
- acetyl-CoA (MNXM1104266; chebi:57288), C23H34N7O17P3S, charge -4, SMILES CC(=O)SCCNC(=O)CCNC(=O)[C@H](O)C(C)(C)COP(=O)([O-])OP(=O)([O-])OC[C@H]1O[C@@H](N2C=NC3=C2N=CN=C3N)[C@H](O)[C@@H]1OP(=O)([O-])[O-]
- malonyl-CoA (MNXM1106093; chebi:57384), C24H33N7O19P3S, charge -5, SMILES CC(C)(COP(=O)([O-])OP(=O)([O-])OC[C@H]1O[C@@H](N2C=NC3=C2N=CN=C3N)[C@H](O)[C@@H]1OP(=O)([O-])[O-])[C@@H](O)C(=O)NCCC(=O)NCCSC(=O)CC(=O)[O-]
- NADPH (MNXM738702; chebi:57783), C21H26N7O17P3, charge -4, SMILES NC(=O)C1=CN([C@@H]2O[C@H](COP(=O)([O-])OP(=O)([O-])OC[C@H]3O[C@@H](N4C=NC5=C4N=CN=C5N)[C@H](OP(=O)([O-])[O-])[C@@H]3O)[C@@H](O)[C@H]2O)C=CC1
- Long-chain acyl-CoA (MNXM1106157; seedM:cpd12196)
- CO2 (MNXM13; chebi:16526), CO2, charge 0, SMILES O=C=O
- NADP(+) (MNXM5; chebi:58349), C21H25N7O17P3, charge -3, SMILES NC(=O)C1=CC=C[N+]([C@@H]2O[C@H](COP(=O)([O-])OP(=O)([O-])OC[C@H]3O[C@@H](N4C=NC5=C4N=CN=C5N)[C@H](OP(=O)([O-])[O-])[C@@H]3O)[C@@H](O)[C@H]2O)=C1
- CoA (MNXM727276; chebi:57287), C21H32N7O16P3S, charge -4, SMILES CC(C)(COP(=O)([O-])OP(=O)([O-])OC[C@H]1O[C@@H](N2C=NC3=C2N=CN=C3N)[C@H](O)[C@@H]1OP(=O)([O-])[O-])[C@@H](O)C(=O)NCCC(=O)NCCS
- NAD(+) (MNXM8; chebi:57540), C21H26N7O14P2, charge -1, SMILES NC(=O)C1=CC=C[N+]([C@@H]2O[C@H](COP(=O)([O-])OP(=O)([O-])OC[C@H]3O[C@@H](N4C=NC5=C4N=CN=C5N)[C@H](O)[C@@H]3O)[C@@H](O)[C@H]2O)=C1

The same reaction in each source database:
- ModelSEED: NADH [inside] + NADPH [inside] + Acetyl-CoA [outside] + H+ [inside] + Malonyl-CoA [inside] = NAD [inside] + NADP [inside] + CoA [outside] + CO2 [inside] + Long-chain acyl-CoA [outside]

Names: Acyl-CoA:malonyl-CoA C-acyltransferase(decarboxylating, oxoacyl- and; enoyl-reducing); fatty-acyl-CoA synthase system
EC numbers: 2.3.1.86 (fatty-acyl-CoA synthase system)
Source identifiers: ModelSEED rxn06878
MetaNetX MNXR135404
